EC 2.1.2.3: phosphoribosylaminoimidazolecarboxamide formyltransferase (BRENDA) (part 4 of 4)
Reaction: 10-formyltetrahydrofolate + 5-amino-1-(5-phospho-D-ribosyl)imidazole-4-carboxamide = tetrahydrofolate + 5-formamido-1-(5-phospho-D-ribosyl)imidazole-4-carboxamide

Fales, K.R.; Njoroge, F.G.; Brooks, H.B.; Thibodeaux, S.; Torrado, A.; Si, C.; Toth, J.L.; Mc Cowan, J.R.; Roth, K.D.; Thrasher, K.J.; Frimpong, K.; Lee, M.R.; Dally, R.D.; Shepherd, T.A.; Durham, T.B.; Margolis, B.J.; Wu, Z.; Wang, Y.; Atwell, S.; Wang, J.; Hui, Y.H.; Meier, T.I.; Konicek, S.A.; Geeganage, S. Discovery of N-(6-fluoro-1-oxo-1,2-dihydroisoquinolin-7-yl)-5-[(3R)-3-hydroxypyrrolidin-1-yl]thiophene-2-sulfonamide (LSN 3213128), a potent and selective nonclassical antifolate aminoimidazole-4-carboxamide ribonucleotide formyltransferase (AICARFT) inhibitor (2017), J. Med. Chem., 60, 9599-9616 .
Organisms: Homo sapiens
Protein: ATIC (P31939)
Natural substrates and products: 10-formyltetrahydrofolate + 5-amino-1-(5-phospho-D-ribosyl)imidazole-4-carboxamide -> tetrahydrofolate + 5-formamido-1-(5-phospho-D-ribosyl)imidazole-4-carboxamide
Inhibitors (-): 3-[(4-cyanobenzene-1-sulfonyl)amino]benzamide; 4-chloro-N-(1,3-dioxo-2,3-dihydro-1H-isoindol-5-yl)benzene-1-sulfonamide; 4-cyano-N-(1-oxo-1,2-dihydroisoquinolin-7-yl)benzene-1-sulfonamide; 4-cyano-N-(6-fluoro-1-oxo-1,2-dihydroisoquinolin-7-yl)benzene-1-sulfonamide; 4-cyano-N-phenylbenzene-1-sulfonamide; 5-(5,5-dimethyl-6-oxo-1,4-dihydropyridin-3-yl)-N-(6-fluoro-1-oxo-2H-isoquinolin-7-yl)thiophene-2-sulfonamide; 5-(5-ethyl-5-methyl-6-oxo-1,4-dihydropyridin-3-yl)-N-(6-fluoro-1-oxo-2H-isoquinolin-7-yl)thiophene-2-sulfonamide; 5-[(3R,4S)-3-fluoro-4-hydroxypyrrolidin-1-yl]-N-(6-fluoro-1-oxo-1,2-dihydroisoquinolin-7-yl)thiophene-2-sulfonamide; 5-[(3S,4R)-3-fluoro-4-hydroxypyrrolidin-1-yl]-N-(6-fluoro-1-oxo-1,2-dihydroisoquinolin-7-yl)thiophene-2-sulfonamide; 5-[(4R)-3,3-difluoro-4-hydroxypyrrolidin-1-yl]-N-(6-fluoro-1-oxo-1,2-dihydroisoquinolin-7-yl)thiophene-2-sulfonamide; 5-[(4S)-3,3-difluoro-4-hydroxypyrrolidin-1-yl]-N-(6-fluoro-1-oxo-1,2-dihydroisoquinolin-7-yl)thiophene-2-sulfonamide; methotrexate; N-(2-amino-4-oxo-3,4-dihydroquinazolin-6-yl)-4-cyanobenzene-1-sulfonamide; N-(6-fluoro-1-oxo-1,2-dihydroisoquinolin-7-yl)-5-(4-hydroxypiperidin-1-yl)thiophene-2-sulfonamide; N-(6-fluoro-1-oxo-1,2-dihydroisoquinolin-7-yl)-5-[(3R)-3-hydroxypyrrolidin-1-yl]thiophene-2-sulfonamide (LSN 3213128, potent and selective inhibitor); N-(6-fluoro-1-oxo-2H-isoquinolin-7-yl)-5-(6-oxo-1H-pyridin-3-yl)thiophene-2-sulfonamide; N-(6-fluoro-1-oxo-2H-isoquinolin-7-yl)-5-[(3R)-3-hydroxy-1-piperidyl]thiophene-2-sulfonamide; N-(6-fluoro-1-oxo-2H-isoquinolin-7-yl)-5-[(3S)-3-hydroxy-1-piperidyl]thiophene-2-sulfonamide; N-[(4-[[(2-amino-4-oxo-3,4-dihydroquinazolin-6-yl)amino]sulfonyl]-phenyl)carbonyl]-L-glutamic acid; pemetrexed
IC50: 0.000005 mM for 5-(5,5-dimethyl-6-oxo-1,4-dihydropyridin-3-yl)-N-(6-fluoro-1-oxo-2H-isoquinolin-7-yl)thiophene-2-sulfonamide (IC50 below 0.000005 mM, at pH 7.5 and 25°C); 0.000005 mM for 5-(5-ethyl-5-methyl-6-oxo-1,4-dihydropyridin-3-yl)-N-(6-fluoro-1-oxo-2H-isoquinolin-7-yl)thiophene-2-sulfonamide (IC50 below 0.000005 mM, at pH 7.5 and 25°C); 0.000005 mM for N-(6-fluoro-1-oxo-2H-isoquinolin-7-yl)-5-(6-oxo-1H-pyridin-3-yl)thiophene-2-sulfonamide (IC50 below 0.000005 mM, at pH 7.5 and 25°C); 0.0000078 mM for 5-[(3S,4R)-3-fluoro-4-hydroxypyrrolidin-1-yl]-N-(6-fluoro-1-oxo-1,2-dihydroisoquinolin-7-yl)thiophene-2-sulfonamide (at pH 7.5 and 25°C); 0.000012 mM for 5-[(4R)-3,3-difluoro-4-hydroxypyrrolidin-1-yl]-N-(6-fluoro-1-oxo-1,2-dihydroisoquinolin-7-yl)thiophene-2-sulfonamide (at pH 7.5 and 25°C); 0.000013 mM for 5-[(4S)-3,3-difluoro-4-hydroxypyrrolidin-1-yl]-N-(6-fluoro-1-oxo-1,2-dihydroisoquinolin-7-yl)thiophene-2-sulfonamide (at pH 7.5 and 25°C); 0.000013 mM for N-(6-fluoro-1-oxo-1,2-dihydroisoquinolin-7-yl)-5-(4-hydroxypiperidin-1-yl)thiophene-2-sulfonamide (at pH 7.5 and 25°C); 0.000014 mM for N-(6-fluoro-1-oxo-1,2-dihydroisoquinolin-7-yl)-5-[(3R)-3-hydroxypyrrolidin-1-yl]thiophene-2-sulfonamide (at pH 7.5 and 25°C); 0.000016 mM for N-(6-fluoro-1-oxo-1,2-dihydroisoquinolin-7-yl)-5-[(3R)-3-hydroxypyrrolidin-1-yl]thiophene-2-sulfonamide (at pH 7.5 and 25°C); 0.000018 mM for N-(6-fluoro-1-oxo-2H-isoquinolin-7-yl)-5-[(3S)-3-hydroxy-1-piperidyl]thiophene-2-sulfonamide (at pH 7.5 and 25°C); 0.00002 mM for 5-[(3R,4S)-3-fluoro-4-hydroxypyrrolidin-1-yl]-N-(6-fluoro-1-oxo-1,2-dihydroisoquinolin-7-yl)thiophene-2-sulfonamide (at pH 7.5 and 25°C); 0.000026 mM for N-(6-fluoro-1-oxo-2H-isoquinolin-7-yl)-5-[(3R)-3-hydroxy-1-piperidyl]thiophene-2-sulfonamide (at pH 7.5 and 25°C); 0.000608 mM for 4-cyano-N-(1-oxo-1,2-dihydroisoquinolin-7-yl)benzene-1-sulfonamide (at pH 7.5 and 25°C); 0.000723 mM for 4-cyano-N-(6-fluoro-1-oxo-1,2-dihydroisoquinolin-7-yl)benzene-1-sulfonamide (at pH 7.5 and 25°C); 0.0181 mM for N-(2-amino-4-oxo-3,4-dihydroquinazolin-6-yl)-4-cyanobenzene-1-sulfonamide (at pH 7.5 and 25°C); 0.0348 mM for 4-chloro-N-(1,3-dioxo-2,3-dihydro-1H-isoindol-5-yl)benzene-1-sulfonamide (at pH 7.5 and 25°C); 0.09 mM for 3-[(4-cyanobenzene-1-sulfonyl)amino]benzamide (at pH 7.5 and 25°C); 0.1 mM for 4-cyano-N-phenylbenzene-1-sulfonamide (IC50 above 0.1 mM, at pH 7.5 and 25°C)
Source tissue: MDA-MB-231-Met2 cell; NCI-H460 cell
Cloning: expressed in Escherichia coli BL21(DE3) cells
Purification: Ni-NTA agarose resin column chromatography and Superdex 200 gel filtration
Names used: AICARFT; aminoimidazole-4-carboxamide ribonucleotide formyltransferase; ATIC (bifunctional enzyme showing 5-aminoimidazole-4-carboxamide ribonucleotide transformylase and inosine monophosphate cyclohydrolase activities)

Sah, S.; Shah, R.; Govindan, A.; Varada, R.; Rex, K.; Varshney, U. Utilisation of 10-formyldihydrofolate as substrate by dihydrofolate reductase (DHFR) and 5-aminoimidazole-4-carboxamide ribonucleotide (AICAR) tranformylase/IMP cyclohydrolase (PurH) in Escherichia coli (2018), Microbiology, 164, 982-991 .
Organisms: Escherichia coli, Escherichia coli K12
Protein: purH (P15639) [Escherichia coli, Escherichia coli K12]
Natural substrates and products: 10-formyltetrahydrofolate + 5-amino-1-(5-phospho-D-ribosyl)imidazole-4-carboxamide -> tetrahydrofolate + 5-formamido-1-(5-phospho-D-ribosyl)imidazole-4-carboxamide [Escherichia coli]
Substrates and products: 10-formyldihydrofolate + 5-amino-1-(5-phospho-D-ribosyl)imidazole-4-carboxamide -> dihydrofolate + 5-formamido-1-(5-phospho-D-ribosyl)imidazole-4-carboxamide [Escherichia coli, Escherichia coli K12]; 10-formyltetrahydrofolate + 5-amino-1-(5-phospho-D-ribosyl)imidazole-4-carboxamide -> tetrahydrofolate + 5-formamido-1-(5-phospho-D-ribosyl)imidazole-4-carboxamide [Escherichia coli K12]
KM: 0.0346 mM for 5-amino-1-(5-phospho-D-ribosyl)imidazole-4-carboxamide (at pH 7.5 and 25°C) [Escherichia coli]; 0.111 mM for 10-formyltetrahydrofolate (pH 7.5, temperature not specified in the publication) [Escherichia coli]; 0.245 mM for 10-formyldihydrofolate (pH 7.5, temperature not specified in the publication) [Escherichia coli]
kcat: 3.63 s-1 for 5-amino-1-(5-phospho-D-ribosyl)imidazole-4-carboxamide (at pH 7.5 and 25°C) [Escherichia coli]; 4.97 s-1 for 10-formyltetrahydrofolate (pH 7.5, temperature not specified in the publication) [Escherichia coli]; 7.18 s-1 for 10-formyldihydrofolate (pH 7.5, temperature not specified in the publication) [Escherichia coli]
kcat/KM: 29.3 mM-1 s-1 for 10-formyldihydrofolate (pH 7.5, temperature not specified in the publication) [Escherichia coli]; 44.77 mM-1 s-1 for 10-formyltetrahydrofolate (pH 7.5, temperature not specified in the publication) [Escherichia coli]; 4150 mM-1 s-1 for 5-amino-1-(5-phospho-D-ribosyl)imidazole-4-carboxamide (at pH 7.5 and 25°C) [Escherichia coli]
Function: malfunction (growth deficiency phenotypes (in un-supplemented M9 minimal medium containing thymidine) are direct consequences of the gene deletions) [Escherichia coli]; metabolism (the enzyme is involved in the folate recycling pathway) [Escherichia coli]
Subunits: x * 22000, SDS-PAGE [Escherichia coli]
Molecular weight: 22000 Da (SDS-PAGE) [Escherichia coli]
pH optimum: 7.5 (assay at) [Escherichia coli]
Cloning: expressed in Escherichia coli Rosetta (DE3) pLysS cells [Escherichia coli]
Purification: Ni-NTA column chromatography [Escherichia coli]
Names used: 5-aminoimidazole-4-carboxamide ribonucleotide tranformylase [Escherichia coli]; 5-aminoimidazole-4-carboxamide ribonucleotide tranformylase/IMP cyclohydrolase [Escherichia coli]; AICAR tranformylase [Escherichia coli]; AICAR tranformylase/IMP cyclohydrolase [Escherichia coli]; PurH [Escherichia coli]; PurH (bifunctional enzyme with tranformylase and IMP cyclohydrolase activities) [Escherichia coli]

Boutchueng-Djidjou, M.; Collard-Simard, G.; Fortier, S.; Hebert, S.; Kelly, I.; Landry, C.; Faure, R. The last enzyme of the de novo purine synthesis pathway 5-aminoimidazole-4-carboxamide ribonucleotide formyltransferase/IMP cyclohydrolase (ATIC) plays a central role in insulin signaling and the Golgi/endosomes protein network (2015), Mol. Cell. Proteomics, 14, 1079-1092 .
Organisms: Rattus norvegicus
Protein: Atic (O35567) (Harlan Sprague-Dawley)
Function: metabolism (last enzyme of the de novo purine synthesis pathway. The enzyme plays a central role in insulin signaling and the Golgi/endosomes protein network)
Source tissue: liver
Names used: 5-aminoimidazole-4-carboxamide ribonucleotide formyltransferase/IMP cyclohydrolase; ATIC